Organism: Homo sapiens
Assembly: Homotrimer

Components:
1. COL8A1 (Collagen alpha-1(VIII) chain, UniProt P27658), 3 copies

Evidence: biological system reconstruction evidence based on inference from background scientific knowledge used in manual assertion (ECO:0005547)
References: PMID 1916105, PMID 17876790, PMID 29853175

Complex: Collagen type VIII trimer variant 2
Complex Portal accession: CPX-1746
Also called: Type VIII collagen variant 2

Type VIII collagens are the major component of the basement membrane of the corneal endothelium (Descemet's membranes).

Properties: Triple-helices consisting of about 1000 amino acids per chain forming a coiled coil structure. Each polypeptide forms a left-handed helix in which every third residue, glycine, comes into the centre of the superhelix. This is a non-fibrillar collagen which forms hexagonal lattice sheets.

Gene Ontology: collagen type VIII trimer (GO:0005591); extracellular matrix structural constituent (GO:0005201); basement membrane assembly (GO:0070831)